enabled by serpine2.L Xenopus
GO-CAM causal activity model. Organism: Xenopus laevis.
Gene products: htra1.L, sdc4.L, serpine2.L

Activities:
1. activity of serpine2.L [PMID 38634469]
   is causally upstream of, negative effect (-) neural crest cell migration [PMID 38634469]

2. activity of htra1.L [PMID 38634469]
   is causally upstream of, negative effect (-) neural crest cell migration [PMID 38634469]

3. activity of sdc4.L [PMID 38634469]
   is causally upstream of or within, positive effect (+) trunk neural crest cell migration [PMID 38634469]

4. activity of fibronectin [PMID 38634469]
   is causally upstream of or within, positive effect (+) neural crest cell migration [PMID 38634469]